Pathway figure: Tonic excitatory drive and the control of neuronal rhythms
Paper: Calcium regulation of neural rhythms, memory and Alzheimer's disease. Michael J Berridge. J Physiol. 2014 Jan 15;592(Pt 2):281-293. PMC3922493, F1

Caption: Tonic excitatory drive and the control of neuronal rhythms. Neurons of the ascending arousal systems release transmitters such as orexin, acetylcholine (ACh), 5-hydroxytryptamine (5-HT), dopamine (DA) and noradrenaline (NA), which induce signalling systems to control neural rhythms that occur during the sleep/wake cycle. The tonic excitatory drive mechanism depends on membrane depolarization driven by different signalling mechanisms. Hydrolysis of the phospholipid PtdIns4,5P2 has two effects. First, it closes the KV 7.2/7.3 channels responsible for the M current. Switching off this M current depolarizes the membrane to increase neuronal activity. Secondly, the formation of inositol 1,4,5-trisphosphate (InsP3) releases Ca2+ that stimulates the Ca2+-activated non-selective cation (CAN) channel. The CAN channel can also be activated by Ca2+ entering through the voltage-operated Ca2+ (VOC) channel. The NA and DA act through the cyclic AMP signalling pathway to enhance the activity of the hyperpolarizing-activated cyclic nucleotide-gated (HCN) channel responsible for the depolarizing Ih current.
